SynGO synapse annotation of NOS1AP
GO-CAM causal activity model. Organism: Homo sapiens.
Rationale: Fig.1: "Expression of NOS1AP-L or NOS1AP-S in COS-7 cells decreases F-actin" Fig.2: "Effects of NOS1AP-L or NOS1AP-S overexpression on protrusion index and F-actin" Fig.3: "NOS1AP-S decreases total Rac1 and cofilin protein expression in HEK293T cells" Fig.4: "NOS1AP-L and NOS1AP-S associate with F-actin and promote actin polymerization" Fig.5: "NOS1AP-L alter spine number and morphology." Fig.6: "NOS1AP-S alter spine number and morphology" Fig.7: "NOS1AP-S increases synaptic strength, while NOS1AP-L decreases synaptic strength". Experimental description: - "Neuronal cultures were plated from cortices of rat embryos at 18 days gestation..." - "Whole cell patch-clamp recordings were made on the soma of cortical neurons...." - Overexpressed NOS1AP is of human species: " cDNAs encoding long and short isoforms of human NOS1AP (NOS1AP-L and NOS1AP-S), NOS1AP-S-1-197 (NOS1AP-S-ΔPDZ), NOS1AP-L-214-end (NOS1AP-L-ΔPTB), NOS1AP-L-1-487 (NOS1AP-L-ΔPDZ), and NOS1AP-L-181-307 (NOS1AP-M) were sub cloned into pCAG-GFP as described previously (Carrel et al., 2009)."

Annotated activities:
1. activity of NOS1AP [PMID 26869880]
   part of: postsynaptic actin cytoskeleton organization (occurs in glutamatergic synapse (part of hippocampal formation)) [PMID 26869880]

Gene products: NOS1AP